Spats2 (MGI:MGI:1919822)
GO-CAM causal activity model. Organism: Mus musculus.

Annotated activities:
- Spats2 has no recorded biological process [GO_REF:0000015]
Other statements:
- Spats2 (located in cytoplasm) [PMID 11944913]